Pathway figure: LILRBs in innate immunity, adaptive immunity, and tumor-immune crosstalk
Paper: Inhibitory leukocyte immunoglobulin-like receptors, subfamily B (LILRBs) in human diseases: structure, roles, mechanisms, and clinical applications. Yuxiu Zhang, et al. Theranostics. 2025;15(16). PMC12374591, F2
Automatic matches of the figure's words to Homo sapiens gene names (unchecked): CD80, CD86, CD83, STAT3, ZAP70, LILRB4, LILRB1, LILRB2, LILRB5, SEMA4A, LILRB3, HLA-G, BTK, MTOR

Caption: Roles of LILRBs in innate immunity, adaptive immunity, and tumor-immune crosstalk. (A) Distribution of LILRBs across innate immune cells (left; including dendritic cells (DCs), macrophages, myeloid-derived suppressor cells (MDSCs), neutrophils, and natural killer (NK) cells) and adaptive immune cells (right; including T and B lymphocytes). The diagram highlights associated ligands, signaling pathways, and immunomodulatory outcomes. (B) LILRB-mediated tumor-immune crosstalk. The left panel depicts tumor cell-derived ligands engaging LILRB-expressing immune cells, modulating anti-tumor responses. The right panel illustrates how tumor cells, upon stimulation by exogenous ligands, activate intracellular signaling pathways (e.g., SHP2/CaMK1, PI3K/AKT, MAPK, NF-κB, and JAK/STAT) to regulate tumor progression and immune evasion
